Reaction: 1D-myo-inositol 1-phosphate + Diacylglycerol (homo sapiens, C18:0, C20:4) cytosol = Phosphatidylinositol (homo sapiens, C18:0, C20:4) cytosol + H2O
Not balanced or not checked.
Compounds:
- 1D-myo-inositol 1-phosphate (MNXM1364687; chebi:58433), C6H11O9P, charge -2, SMILES O=P([O-])([O-])O[C@@H]1[C@H](O)[C@H](O)[C@@H](O)[C@H](O)[C@H]1O
- Diacylglycerol (homo sapiens, C18:0, C20:4) cytosol (MNXM146144; biggM:dag_hs_18_0_20_4)
- Phosphatidylinositol (homo sapiens, C18:0, C20:4) cytosol (MNXM147597; biggM:pail_hs_18_0_20_4)
- H2O (WATER; mnx:WATER), H2O, charge 0, SMILES [H]O[H]

The same reaction in each source database:
- BiGG: H+ + 1D-myo-Inositol 1-phosphate + Diacylglycerol (homo sapiens, C18:0, C20:4) cytosol = H2O H2O + Phosphatidylinositol (homo sapiens, C18:0, C20:4) cytosol

Names: PIPLC 18 0 20 4

Source identifiers: BiGG PIPLC_18_0_20_4
MetaNetX MNXR102860
